Organism: Escherichia coli K-12 MG1655
Source: RegulonDB 14.5
Location: 2358042-2362211, reverse strand
Promoter sequences: the transcription start is the capital letter

Genes in order:
1. yfaX (b2248): putative DNA-binding transcriptional regulator YfaX
2. rhmD (b2247): L-rhamnonate dehydratase
3. yfaV (b2246): putative transporter YfaV
4. yfaU (b2245): 2-keto-3-deoxy-L-rhamnonate aldolase

Transcription units:
- yfaV, yfaU. Weak evidence.
- yfaX, rhmD. Weak evidence.
- yfaX, rhmD, yfaV, yfaU. Weak evidence, PMID 18754693.

Operon: yfaX-rhmD
